# cag pathogenicity island protein 19
KEGG ortholog K12104
Symbol: cag19

Pathways:
  Epithelial cell signaling in Helicobacter pylori infection (map05120)

Modules:
  Helicobacter pylori pathogenicity signature, cagA pathogenicity island (M00564)

Functional classification:
  KEGG Orthology (KO) > Brite Hierarchies > Protein families: signaling and cellular processes > Secretion system
  Secretion system > Type IV secretion system > Cag pathogenicity island (PAI) protein

Cross-references:
  TC: 3.A.7.12.1

References:
  Kutter S et al. Protein subassemblies of the Helicobacter pylori Cag type IV secretion system revealed by localization and interaction studies. J Bacteriol 190:2161-71 (2008) doi:10.1128/JB.01341-07
  Fischer W et al. Systematic mutagenesis of the Helicobacter pylori cag pathogenicity island: essential genes for CagA translocation in host cells and induction of interleukin-8. Mol Microbiol 42:1337-48 (2001) doi:10.1046/j.1365-2958.2001.02714.x
